SUP4 (SGD:S000006782)
Organism: Saccharomyces cerevisiae S288C
Type: Gene Ontology causal activity model

Annotated activities:
- SUP4 acts in translational elongation [PMID 9023104]
- SUP4 has triplet codon-amino acid adaptor activity [PMID 9023104]
Other statements:
- SUP4 (located in cytosol) [PMID 9023104]